Nitroglycerin: biotransformation pathway (enviPath, EAWAG-BBD)

Nitroglycerin (NG) is a well-known nitrate ester and an important component of dynamite and other propellants. NG is toxic to algae, invertebrate, and vertebrates. Nitrosubstituted compounds are widely distributed in the environment because of their use in explosives, dyes, and agricultural chemicals. Pseudomonas putida II-B and Pseudomonas fluorescens I-C are capable of utilizing nitroglycerin as a sole nitrogen source ([http://www.ncbi.nlm.nih.gov/pubmed/9371434|Blehert, D., et al., 1997]). NG reductase catalyzes the NADPH-dependent denitration of NG. The Pseudomonas NG reductases were shown not to be reactive with mononitrate glycerol esters. Yet, nitroglycerin has been shown to be mineralized under anaerobic conditions (C. Chritodoulatos, S. Bhaumik and B. Brodman, 1997, Anaerobic biodegradation of nitroglycerin. Water Res. 31:1462-1470). Thus, the last step shown below is hypothesized to indicate that bacterial nitroglycerine metabolism enters intermediary metabolism.